A human signalling or metabolic network element (an asterisk marks a variant)

## Definition
FG -- (F2a,((MBL2,COLEC10/11,FCN)+MASP1)) -> Fibrin

## Steps
1. FG (FGA, FGB, FGG) is converted or moved to Fibrin by (F2a,((MBL2,COLEC10/11,FCN)+MASP1)) (Thrombin, ((MBL2, (COLEC10, COLEC11), (FCN1, FCN2, FCN3))+MASP1)).

## Metabolites
  Thrombin (C00752)
  Fibrin (C00290)

## Genes
  FGA; fibrinogen alpha chain (GeneID 2243)
  FGB; fibrinogen beta chain (GeneID 2244)
  FGG; fibrinogen gamma chain (GeneID 2266)
  MBL2; mannose binding lectin 2 (GeneID 4153)
  COLEC10; collectin subfamily member 10 (GeneID 10584)
  COLEC11; collectin subfamily member 11 (GeneID 78989)
  FCN1; ficolin 1 (GeneID 2219)
  FCN2; ficolin 2 (GeneID 2220)
  FCN3; ficolin 3 (GeneID 8547)
  MASP1; MBL associated serine protease 1 (GeneID 5648)

This network is Lectin pathway of coagulation cascade, fibrinogen to fibrin.
KEGG network element N01502, Homo sapiens
Type: Reference

## Network maps
  SARS coronavirus 2 (SARS-CoV-2) (nt06171)

## References
  Krarup A et al. Simultaneous activation of complement and coagulation by MBL-associated serine protease 2. PLoS One 2:e623 (2007) doi:10.1371/journal.pone.0000623
  Wiegner R et al. Complement-coagulation crosstalk on cellular and artificial surfaces. Immunobiology 221:1073-9 (2016) doi:10.1016/j.imbio.2016.06.005
  Hess K et al. Effects of MASP-1 of the complement system on activation of coagulation factors and plasma clot formation. PLoS One 7:e35690 (2012) doi:10.1371/journal.pone.0035690
  Gulla KC et al. Activation of mannan-binding lectin-associated serine proteases leads to generation of a fibrin clot. Immunology 129:482-95 (2010) doi:10.1111/j.1365-2567.2009.03200.x
